Reaction: hydrogen sulfide + H(+) + carbonyl sulfide = carbon disulfide + H2O
Mass and charge balanced.

The same reaction in each source database:
- KEGG: Carbon disulfide + H2O <=> Carbonyl sulfide + Hydrogen sulfide
- MetaCyc: carbon disulfide + H2O => carbonyl sulfide + hydrogen sulfide
- Rhea: carbon disulfide + H2O = carbonyl sulfide + hydrogen sulfide + H(+)
- ModelSEED: H2O + Carbon disulfide = H+ + H2S + Carbonyl sulfide

Names: carbon-disulfide hydrogen-sulfide-lyase (carbonyl-sulfide-forming); RXN-2189.c; carbon disulfide hydrolase
EC numbers: 3.13.1.5 (carbon disulfide hydrolase); 4.4.1.27 (Transferred entry: 3.13.1.5)
Source identifiers: KEGG R10534, MetaCyc RXN-2189, Rhea 38147, ModelSEED rxn23777
MetaNetX MNXR113865
